MprA - Enterobacteriales
Enterobacteriales, RegPrecise 3

Biological process: Multidrug resistance
Effector: 2,4-Dinitrophenol; Carbonyl cyanide m-chlorophenylhydrazone
Regulator family: MarR
Regulator type: Transcription factor
Regulation mode: repressor
Genomes: Salmonella typhimurium LT2 (5 genes); Yersinia pestis KIM (3 genes); Erwinia carotovora subsp. atroseptica SCRI1043 (5 genes); Photorhabdus luminescens subsp. laumondii TTO1 (5 genes); Klebsiella pneumoniae subsp. pneumoniae MGH 78578 (5 genes); Citrobacter koseri ATCC BAA-895 (5 genes); Serratia proteamaculans 568 (6 genes); Enterobacter sp. 638 (5 genes); Edwardsiella tarda EIB202 (5 genes); Escherichia coli str. K-12 substr. MG1655 (5 genes); Proteus mirabilis HI4320 (2 genes); Erwinia amylovora ATCC 49946 (5 genes)
Most common sites: ATTTGTCACTGTCGTTACTATA, ATTTGTGAATGTATGTACCATA, ATTTATGGATGTATGTACCATA, ATTCACGAATGTATGTACCATA, ATTAGTAACTATCGTTACTGTA, ATTCAAGTATGTATGTAACATA

Regulated gene orthologs, most conserved first:
- acrA (acriflavin resistance protein A): 12 of 12 genomes (STM0476, y1050, ECA1170, plu3851, KPN_00444, CKO_02688, Spro_1127, Ent638_0943, ETAE_1011, b0463, PMI0132, EAM_1017)
- acrB (acriflavin resistance protein B): 12 of 12 genomes (STM0475, y1049, ECA1169, plu3852, KPN_00443, CKO_02689, Spro_1126, Ent638_0942, ETAE_1010, b0462, PMI0131, EAM_1016)
- mprA (Transcriptional repressor mprA (EmrR protein)): 11 of 12 genomes (STM2813, y0923, ECA3511, plu1277, KPN_03013, CKO_04033, Spro_3741, Ent638_3162, ETAE_2765, b2684, EAM_2603)
- emrA (multidrug resistance protein A): 10 of 12 genomes (STM2814, ECA3512, plu1276, KPN_03014, CKO_04034, Spro_3743, Ent638_3163, ETAE_2766, b2685, EAM_2604)
- emrB (multidrug resistance protein B): 10 of 12 genomes (STM2815, ECA3513, plu1275, KPN_03015, CKO_04035, Spro_3744, Ent638_3164, ETAE_2767, b2686, EAM_2605)
